2-(9Z-octadecenoyl)-glycerol + hexadecanoyl-CoA = 1-hexadecanoyl-2-(9Z-octadecenoyl)-glycerol + CoA
Rhea reaction RHEA:77283

Left side:
- 2-(9Z-octadecenoyl)-glycerol [2-oleoylglycerol]: CHEBI:73990; formula C21H40O4, charge 0; SMILES CCCCCCCC/C=C\CCCCCCCC(=O)OC(CO)CO
- hexadecanoyl-CoA [palmitoyl-CoA(4−)]: CHEBI:57379; formula C37H62N7O17P3S, charge -4; SMILES CCCCCCCCCCCCCCCC(=O)SCCNC(=O)CCNC(=O)[C@H](O)C(C)(C)COP(=O)([O-])OP(=O)([O-])OC[C@H]1O[C@@H](n2cnc3c(N)ncnc32)[C@H](O)[C@@H]1OP(=O)([O-])[O-]
Right side:
- 1-hexadecanoyl-2-(9Z-octadecenoyl)-glycerol [1-palmitoyl-2-oleoylglycerol]: CHEBI:75585; formula C37H70O5, charge 0; SMILES CCCCCCCC/C=C\CCCCCCCC(=O)OC(CO)COC(=O)CCCCCCCCCCCCCCC
- CoA [coenzyme A(4−)]: CHEBI:57287; formula C21H32N7O16P3S, charge -4; SMILES CC(C)(COP(=O)([O-])OP(=O)([O-])OC[C@H]1O[C@@H](n2cnc3c(N)ncnc32)[C@H](O)[C@@H]1OP(=O)([O-])[O-])[C@@H](O)C(=O)NCCC(=O)NCCS
Reaction SMILES (left to right): CCCCCCCC/C=C\CCCCCCCC(=O)OC(CO)CO.CCCCCCCCCCCCCCCC(=O)SCCNC(=O)CCNC(=O)[C@H](O)C(C)(C)COP(=O)([O-])OP(=O)([O-])OC[C@H]1O[C@@H](N2C=NC3=C2N=CN=C3N)[C@H](O)[C@@H]1OP(=O)([O-])[O-]>>CCCCCCCC/C=C\CCCCCCCC(=O)OC(CO)COC(=O)CCCCCCCCCCCCCCC.CC(C)(COP(=O)([O-])OP(=O)([O-])OC[C@H]1O[C@@H](N2C=NC3=C2N=CN=C3N)[C@H](O)[C@@H]1OP(=O)([O-])[O-])[C@@H](O)C(=O)NCCC(=O)NCCS
Status: approved, chemically balanced.
Gene Ontology function: GO:0003846 2-acylglycerol O-acyltransferase activity
Specific form of: a 2-acylglycerol + an acyl-CoA = a 1,2-diacylglycerol + CoA (RHEA:16741)

Enzymes curated in Swiss-Prot (5 proteins, 3 organisms):
- Homo sapiens (Human): MOGAT2, 2-acylglycerol O-acyltransferase 2 (Q3SYC2; physiological direction left-to-right; experimental; PMID:12621063, PMID:16106050); MOGAT1, 2-acylglycerol O-acyltransferase 1 (Q96PD6; physiological direction left-to-right; by similarity)
- Mus musculus (Mouse): Mogat2, 2-acylglycerol O-acyltransferase 2 (Q80W94; physiological direction left-to-right; experimental; PMID:12730219); Mogat1, 2-acylglycerol O-acyltransferase 1 (Q91ZV4; physiological direction left-to-right; experimental; PMID:12621063, PMID:16106050)
- Bos taurus (Bovine): MOGAT1, 2-acylglycerol O-acyltransferase 1 (Q70VZ7; physiological direction left-to-right; by similarity)

Literature: PMID:12621063
